Organism: Homo sapiens

Regulation collected from pathway and interaction resources:
IRAK1 (Interleukin-1 receptor-associated kinase 1) activates [this gene product] [RLIMS-P, SIGNOR, Sparser, iPTMnet; PMID 25544559, 26678074]
AR (Androgen receptor) regulates transcription of [this gene product] [HTRIdb; PMID 20610535]
Phosphorylation at Ser58 by IRAK1 [RLIMS-P, SIGNOR, Sparser; PMID 25544559, 26678074]

Intercellular roles and location: ecm, intracellular

Target: GLIPR2
Identifier: Q9H4G4
Protein name: Golgi-associated plant pathogenesis-related protein 1